A human signalling or metabolic network element (an asterisk marks a variant)

Definition
Vpr -> WEE1 -| (CCNB+CDK1)

Steps
Step 1: Vpr (vpr) activates WEE1.
Step 2: WEE1 inhibits (CCNB+CDK1) ((CCNB1, CCNB2, CCNB3)+CDK1).

Perturbants
* K22202 (Vpr)  vpr; HIV-1 virus protein R

Genes
* WEE1; WEE1 G2 checkpoint kinase (GeneID 7465)
* CCNB1; cyclin B1 (GeneID 891)
* CCNB2; cyclin B2 (GeneID 9133)
* CCNB3; cyclin B3 (GeneID 85417)
* CDK1; cyclin dependent kinase 1 (GeneID 983)

Name of this network: HIV Vpr to WEE1-cell cycle G2M
KEGG network element N00460, Homo sapiens
Type: Pathogen

Network maps
* Human immunodeficiency virus 1 (HIV-1) (nt06161)

Pathways
* Human immunodeficiency virus 1 infection (hsa05170)

Diseases
* HIV infection (H01563)

References
* Bagga S and Bouchard MJ. Cell cycle regulation during viral infection. Methods Mol Biol 1170:165-227 (2014) doi:10.1007/978-1-4939-0888-2_10
* Kamata M et al. Human immunodeficiency virus type 1 Vpr binds to the N lobe of the Wee1 kinase domain and enhances kinase activity for CDC2. J Virol 82:5672-82 (2008) doi:10.1128/JVI.01330-07
